Simplified ergovaline pathway showing pathway intermediates and the key genes proposed for each biosynthetic step
Genetic Manipulation of the Ergot Alkaloid Pathway in Epichloë festucae var. lolii and Its Effect on Black Beetle Feeding Deterrence. Debbie Hudson, et al. Toxins (Basel). 2021 Feb;13(2):76. PMC7909537, Figure 1

Simplified ergovaline pathway showing pathway intermediates and the key genes proposed for each biosynthetic step. DMAPP = dimethylallyl pyrophosphate, DMAT = dimethylallyl tryptophan. Underlined genes were deleted in this study. Ergovaline (boxed) is a mammalian toxin with bioactivity towards black beetle. A comprehensive review of this pathway is reported in Young et al., 2015 [].

Possible Homo sapiens genes, matched automatically to the figure's text: SELENBP1
